Organism: Homo sapiens

Complexes listed under this subunit:
[this subunit], FBXO4 [PDB; PDB:3l82]
[this subunit] x2, TERB1 x2 [PDB; PDB:5xup, PDB:5wir]
[this subunit] homodimer complex: [this subunit] x2 [CORUM, PDB; PMID 9391075; PDB:8w8g, PDB:1w0t]
Tankyrin 1-tankyrin 2-TRF1 complex: TNKS, [this subunit], TNKS2 [CORUM, Compleat; PMID 12080061]

Subunit: TERF1